One subsystem of OptFlux repository model iLC915, a genome-scale metabolic model of Komagataella phaffii GS115: 32 reactions and 39 genes.

- (S)-Malate_C4H6O5 + NAD+_C21H28N7O14P2 => H+_H + Pyruvate_C3H4O3 + CO2_CO2 + NADH_C21H29N7O14P2 in the mitochondria. (S)-malate:NAD+ oxidoreductase (decarboxylating), encoded by PAS_chr3_0181.
- Pyruvate_C3H4O3 + Thiamin diphosphate_C12H19N4O7P2S => 2-(alpha-Hydroxyethyl)thiamine diphosphate_C14H23N4O8P2S + CO2_CO2 in the mitochondria. pyruvate:thiamin diphosphate acetaldehydetransferase, encoded by ((PAS_chr1-1_0050 and PAS_chr1-1_0202) and PAS_chr1-4_0593) and PAS_chr2-2_0294.
- Enzyme N6-(lipoyl)lysine_C8H14NOS2R + 2-(alpha-Hydroxyethyl)thiamine diphosphate_C14H23N4O8P2S => [Dihydrolipoyllysine-residue acetyltransferase] S-acetyldihydrolipoyllysine_C10H18NO2S2R + Thiamin diphosphate_C12H19N4O7P2S in the mitochondria. pyruvate dehydrogenase (acetyl-transferring), encoded by ((PAS_chr1-1_0050 and PAS_chr1-1_0202) and PAS_chr1-4_0593) and PAS_chr2-2_0294.
- [Dihydrolipoyllysine-residue acetyltransferase] S-acetyldihydrolipoyllysine_C10H18NO2S2R + CoA_C21H36N7O16P3S => Acetyl-CoA_C23H38N7O17P3S + Enzyme N6-(dihydrolipoyl)lysine_C8H16NOS2R in the mitochondria. acetyl-CoA:enzyme N6-(dihydrolipoyl)lysine S-acetyltransferase, encoded by ((PAS_chr1-1_0050 and PAS_chr1-1_0202) and PAS_chr1-4_0593) and PAS_chr2-2_0294.
- ATP_C10H16N5O13P3 + Acetyl-CoA_C23H38N7O17P3S + CO2_CO2 => Malonyl-CoA_C24H38N7O19P3S + Orthophosphate_H3PO4 + ADP_C10H15N5O10P2 in the mitochondria. Acetyl-CoA:carbon-dioxide ligase (ADP-forming), no gene assigned.
- H2O_H2O + Acetyl-CoA_C23H38N7O17P3S + 2-Oxoglutarate_C5H6O5 => CoA_C21H36N7O16P3S + Homocitrate_C7H10O7 in the mitochondria. acetyl-CoA:2-oxoglutarate C-acetyltransferase, encoded by PAS_chr1-4_0421 or PAS_chr1-1_0313.
- CoA_C21H36N7O16P3S + O-Acetylcarnitine_C9H18NO4 => Carnitine_C7H16NO3 + Acetyl-CoA_C23H38N7O17P3S in the mitochondria. Acetyl-CoA:carnitine O-acetyltransferase, encoded by PAS_chr2-2_0355.
- 2 Pyruvate_C3H4O3 => 2-Acetolactate_C5H8O4 + CO2_CO2 in the mitochondria. pyruvate:pyruvate acetaldehydetransferase (decarboxylating);, encoded by PAS_chr2-1_0864 and PAS_chr4_0228.
- Ethanol_C2H6O + NAD+_C21H28N7O14P2 <=> Acetaldehyde_C2H4O + H+_H + NADH_C21H29N7O14P2 in the mitochondria. Ethanol:NAD+ oxidoreductase, encoded by PAS_chr2-1_0472.
- Acetaldehyde_C2H4O + H2O_H2O + NAD+_C21H28N7O14P2 => H+_H + Acetate_C2H4O2 + NADH_C21H29N7O14P2 in the mitochondria. Acetaldehyde:NAD+ oxidoreductase, encoded by ((PAS_chr3_0987 or PAS_chr4_0043) or PAS_chr4_0470) or PAS_chr2-1_0506.
- 2 Ferricytochrome c_C42H44FeN8O8S2R4 [mitochondria] + (S)-Lactate_C3H6O3 [cytoplasm] => 2 Ferrocytochrome c_C42H44FeN8O8S2R4 [mitochondria] + Pyruvate_C3H4O3 [cytoplasm] + 2 H+_H [cytoplasm]. (S)-Lactate:ferricytochrome-c 2-oxidoreductase, encoded by PAS_chr4_0272 or PAS_chr4_0018.
- NAD+_C21H28N7O14P2 + (S)-Malate_C4H6O5 <=> NADH_C21H29N7O14P2 + Pyruvate_C3H4O3 + CO2_CO2 + H+_H in the cytoplasm. (S)-malate:NAD+ oxidoreductase (decarboxylating), encoded by PAS_chr3_0181.
- NADH_C21H29N7O14P2 + Methylglyoxal_C3H4O2 + H+_H => NAD+_C21H28N7O14P2 + Lactaldehyde_C3H6O2 in the cytoplasm. Lactaldehyde:NAD+ 1-oxidoreductase, encoded by PAS_chr3_0744.
- NAD+_C21H28N7O14P2 + Acetaldehyde_C2H4O + H2O_H2O => Acetate_C2H4O2 + NADH_C21H29N7O14P2 + H+_H in the cytoplasm. Acetaldehyde:NAD+ oxidoreductase, encoded by PAS_chr2-1_0453.
- NAD+_C21H28N7O14P2 + Ethanol_C2H6O <=> NADH_C21H29N7O14P2 + Acetaldehyde_C2H4O + H+_H in the cytoplasm. Ethanol:NAD+ oxidoreductase, encoded by (PAS_chr3_0006 or PAS_chr1-1_0357) or PAS_chr4_0576.
- Pyruvate_C3H4O3 <=> Acetaldehyde_C2H4O + CO2_CO2 in the cytoplasm. 2-oxo-acid carboxy-lyase (aldehyde-forming), encoded by PAS_chr3_0188 or PAS_chr1-1_0394.
- Acetyl-CoA_C23H38N7O17P3S + CO2_CO2 + ATP_C10H16N5O13P3 => ADP_C10H15N5O10P2 + Orthophosphate_H3PO4 + Malonyl-CoA_C24H38N7O19P3S in the cytoplasm. Acetyl-CoA:carbon-dioxide ligase (ADP-forming), encoded by PAS_chr1-4_0249.
- Pyruvate_C3H4O3 + CO2_CO2 + ATP_C10H16N5O13P3 => ADP_C10H15N5O10P2 + Orthophosphate_H3PO4 + Oxaloacetate_C4H4O5 in the cytoplasm. Pyruvate:carbon-dioxide ligase (ADP-forming), encoded by PAS_chr2-2_0024.
- Oxaloacetate_C4H4O5 + ATP_C10H16N5O13P3 => ADP_C10H15N5O10P2 + CO2_CO2 + Phosphoenolpyruvate_C3H5O6P in the cytoplasm. ATP:oxaloacetate carboxy-lyase, encoded by PAS_FragB_0061.
- Acetate_C2H4O2 + CoA_C21H36N7O16P3S + ATP_C10H16N5O13P3 => Acetyl-CoA_C23H38N7O17P3S + Diphosphate_P2H4O7 + AMP_C10H14N5O7P in the cytoplasm. Acetate:CoA ligase (AMP-forming), encoded by PAS_chr3_0403 or PAS_chr2-1_0767.
- Acetyl-CoA_C23H38N7O17P3S + H2O_H2O => Acetate_C2H4O2 + CoA_C21H36N7O16P3S in the cytoplasm. Acetyl-CoA hydrolase, encoded by PAS_chr3_0253.
- CoA_C21H36N7O16P3S + Acetoacetyl-CoA_C25H40N7O18P3S => 2 Acetyl-CoA_C23H38N7O17P3S in the cytoplasm. Acetyl-CoA:acetyl-CoA C-acetyltransferase, encoded by PAS_chr1-4_0304.
- Acetyl-CoA_C23H38N7O17P3S + H2O_H2O + 3-Methyl-2-oxobutanoic acid_C5H8O3 => CoA_C21H36N7O16P3S + (2S)-2-Isopropylmalate_C7H12O5 in the cytoplasm. acetyl-CoA:3-methyl-2-oxobutanoate C-acetyltransferase, encoded by PAS_chr2-1_0415.
- CoA_C21H36N7O16P3S + O-Acetylcarnitine_C9H18NO4 => Carnitine_C7H16NO3 + Acetyl-CoA_C23H38N7O17P3S in the cytoplasm. Acetyl-CoA:carnitine O-acetyltransferase, encoded by PAS_chr1-4_0074 or PAS_chr3_0761.
- Glyoxylate_C2H2O3 + Acetyl-CoA_C23H38N7O17P3S + H2O_H2O => CoA_C21H36N7O16P3S + (S)-Malate_C4H6O5 in the cytoplasm. acetyl-CoA:glyoxylate C-acetyltransferase (thioester-hydrolysing,, encoded by PAS_chr4_0191.
- 2 Ferricytochrome c_C42H44FeN8O8S2R4 + (S)-Lactate_C3H6O3 => 2 Ferrocytochrome c_C42H44FeN8O8S2R4 + 2 H+_H + Pyruvate_C3H4O3 in the mitochondria. (S)-Lactate:ferricytochrome-c 2-oxidoreductase, encoded by PAS_chr3_0674 or PAS_chr3_1021.
- 2 Ferricytochrome c_C42H44FeN8O8S2R4 + (R)-Lactate_C3H6O3 => 2 Ferrocytochrome c_C42H44FeN8O8S2R4 + 2 H+_H + Pyruvate_C3H4O3 in the mitochondria. (S)-Lactate:ferricytochrome-c 2-oxidoreductase, encoded by PAS_chr3_0674 or PAS_chr3_1021.
- (R)-S-Lactoylglutathione_C13H21N3O8S <=> Methylglyoxal_C3H4O2 + Glutathione_C10H17N3O6S in the cytoplasm. (R)-S-Lactoylglutathione methylglyoxal-lyase (isomerizing), encoded by PAS_chr4_0842.
- (R)-S-Lactoylglutathione_C13H21N3O8S + H2O_H2O => (R)-Lactate_C3H6O3 + Glutathione_C10H17N3O6S in the cytoplasm. (R)-S-Lactoylglutathione hydrolase, encoded by PAS_chr3_0783.
- 2 Ferricytochrome c_C42H44FeN8O8S2R4 [mitochondria] + (R)-Lactate_C3H6O3 [cytoplasm] => 2 Ferrocytochrome c_C42H44FeN8O8S2R4 [mitochondria] + Pyruvate_C3H4O3 [cytoplasm] + 2 H+_H [cytoplasm]. (S)-Lactate:ferricytochrome-c 2-oxidoreductase, encoded by PAS_chr4_0272 or PAS_chr4_0018.
- CoA_C21H36N7O16P3S + Acetoacetyl-CoA_C25H40N7O18P3S => 2 Acetyl-CoA_C23H38N7O17P3S in the peroxisome. Acetyl-CoA:acetyl-CoA C-acetyltransferase, no gene assigned.
- H2O_H2O + Glyoxylate_C2H2O3 + Acetyl-CoA_C23H38N7O17P3S => (S)-Malate_C4H6O5 + CoA_C21H36N7O16P3S in the peroxisome. acetyl-CoA:glyoxylate C-acetyltransferase (thioester-hydrolysing,, encoded by PAS_chr4_0191.

Subsystem: Pyruvate metabolism